Signaling pathway involved in phosphate-induced myocardial hypertrophy
Hyperphosphate-Induced Myocardial Hypertrophy through the GATA-4/NFAT-3 Signaling Pathway Is Attenuated by ERK Inhibitor Treatment. Yao-Lung Liu, et al. Cardiorenal Med. 2015 Apr;5(2):79-88. PMC4427153, F6

Signaling pathway involved in phosphate-induced myocardial hypertrophy. Phosphate-induced myocardial hypertrophy critically prompts the activation of calcineurin. Calcineurin dephosphorylates the NFAT-3 transcription factor in the cytoplasm, and the dephosphorylated NFAT-3 further interacts with the GATA-4 transcription factor in the nucleus to turn on the expression of hypertrophy response genes such as ANP and BNP that participate in the development of myocardial hypertrophy. Administration of the pharmacological agent CsA may completely block calcineurin enzymatic activity but may have no significant inhibitory effect on myocardial hypertrophy. Moreover, MEK1/2-ERK1/2 expression both increase significantly, and cellular hypertrophy is markedly attenuated by U0126, an ERK1/2 inhibitor. These results suggest that hyperphosphate induces myocardial hypertrophy through the ERK signaling pathway in H9c2 cells.

Possible Homo sapiens genes, matched automatically to the figure's text: MAP3K20, MAP3K6, MAP3K13, MAP2K1, MAPK13, MAP3K11, TAOK3, TAOK2, MAP3K10, RAF1, MAPK12, GATA3, TAOK1, MAP3K1, MAP3K14, CA2, PPP3CC, PPP3CA, PPP3CB, MAP2K2, NFATC4, MAPK14, MAPK11, GATA1, GATA2, ARAF, GATA4, GATA6, MAPK8, MAPK9, MAPK10, PPP3R1, MAP2K4, MAP3K21, MAP3K2, MAP3K8, MAP3K7, MAP3K15, MAP3K19, MAP3K3, MAP3K4, MAP3K5, MAP3K9, MAPK3, BRAF, PPP3R2, MAPK1, MAP2K5, NPPA, GATA5, MAP3K12, MAP2K6, MAP2K3, MAP2K7
